Reaction: UDPglucose + trans-Zeatin <-> UDP + trans-Zeatin-7-beta-D-glucoside (SABIO-RK)
KEGG Reaction: R08075

Arabidopsis thaliana: cytokinin 7-beta-glucosyltransferase (EC 2.4.1.118), UGT76C1 (Q9FI99). Source: N-glucosylation of cytokinins by glycosyltransferases of Arabidopsis thaliana (PMID 15342621).
  - UDPglucose + trans-Zeatin => trans-Zeatin-7-beta-D-glucoside + UDP; activated by 1,4-Dithiothreitol; recombinant; pH 7, 30 °C; concentration(UDPglucose) 0.0025 M, concentration(1,4-Dithiothreitol) 0.001 M, Km(trans-Zeatin) 0.00024 ± 2e-05 M, Vmax 4.06e-06 ± 1.8e-07 katal g^-1, kcat/Km(trans-Zeatin) 1320 ± 50 M^-1 s^-1, concentration(unknown compound) 0.005 mg/ml, concentration(trans-Zeatin) 0 to 0.0005 M
  - trans-Zeatin + UDPglucose => trans-Zeatin-7-beta-D-glucoside + UDP; activated by 1,4-Dithiothreitol; inhibited by 3-Isobutyl-1-methylxanthine; rate law Competitive inhibition; recombinant; pH 7, 30 °C; concentration(1,4-Dithiothreitol) 0.001 M, concentration(3-Isobutyl-1-methylxanthine) 0 to 0.0005 M, concentration(trans-Zeatin) 0 to 0.0001 M, Ki(3-Isobutyl-1-methylxanthine) 0.00048 M
  - UDPglucose + trans-Zeatin => UDP + trans-Zeatin-7-beta-D-glucoside; activated by 1,4-Dithiothreitol; inhibited by Olomoucine; rate law Competitive inhibition; recombinant; pH 7, 30 °C; concentration(trans-Zeatin) 0 to 0.0003 M, concentration(Olomoucine) 0 to 1e-05 M, concentration(1,4-Dithiothreitol) 0.001 M, Ki(Olomoucine) 1.6e-06 M
Arabidopsis thaliana: cytokinin 7-beta-glucosyltransferase (EC 2.4.1.118), UGT76C2 (Q9FIA0). Source: N-glucosylation of cytokinins by glycosyltransferases of Arabidopsis thaliana (PMID 15342621).
  - UDPglucose + trans-Zeatin => UDP + trans-Zeatin-7-beta-D-glucoside; activated by 1,4-Dithiothreitol; recombinant; pH 7, 30 °C; Km(trans-Zeatin) 0.00022 ± 1e-05 M, concentration(unknown compound) 0.005 mg/ml, concentration(UDPglucose) 0.0025 M, kcat/Km(trans-Zeatin) 2100 ± 50 M^-1 s^-1, Vmax 5.91e-06 ± 0 katal g^-1, concentration(1,4-Dithiothreitol) 0.001 M, concentration(trans-Zeatin) 0 to 0.0005 M
  - trans-Zeatin + UDPglucose => UDP + trans-Zeatin-7-beta-D-glucoside; activated by 1,4-Dithiothreitol; inhibited by 3-Isobutyl-1-methylxanthine; rate law Competitive inhibition; recombinant; pH 7, 30 °C; Ki(3-Isobutyl-1-methylxanthine) 0.00021 M, concentration(3-Isobutyl-1-methylxanthine) 0 to 0.0005 M, concentration(trans-Zeatin) 0 to 0.0001 M, concentration(1,4-Dithiothreitol) 0.001 M
  - UDPglucose + trans-Zeatin => UDP + trans-Zeatin-7-beta-D-glucoside; activated by 1,4-Dithiothreitol; inhibited by Olomoucine; rate law Competitive inhibition; recombinant; pH 7, 30 °C; Ki(Olomoucine) 2.5e-06 M, concentration(Olomoucine) 0 to 1e-05 M, concentration(trans-Zeatin) 0 to 0.0003 M, concentration(1,4-Dithiothreitol) 0.001 M